Caption: Simplified scheme of the kynurenine pathway of tryptophan metabolism. Neuroprotective metabolites are labeled in green color, neurotoxic in red.
Paper: Pharmacophore-Based Virtual Screening of Novel Competitive Inhibitors of the Neurodegenerative Disease Target Kynurenine-3-Monooxygenase. Lizaveta Gotina, et al. Molecules. 2021 Jun;26(11):3314. PMC8199213, F1
Pathway figure: Pharmacophore-Based Virtual Screening of Novel Competitive Inhibitors of the Neurodegenerative Disease Target Kynurenine-3-Monooxygenase
